Pathway: Calvin cycle
Organism: Glycine max (Soybean) (Glycine hispida)

Class: Carbohydrate biosynthesis

Member: Fructose-1,6-bisphosphatase, chloroplastic, gene FBP, UniProt Q42796, EC 3.1.3.11
  beta-D-fructose 1,6-bisphosphate + H2O = beta-D-fructose 6-phosphate + phosphate [RHEA:11064]
  Cofactors: Mg(2+)
  Location: Plastid, chloroplast
